MNXR179352: H2NEOPTERINP3PYROPHOSPHOHYDRO-RXN

Reaction: diphosphate + Dihydroneopterin phosphate = 7,8-Dihydroneopterin 3'-triphosphate
Not balanced or not checked.
Compounds:
- diphosphate (MNXM11; chebi:33019), HO7P2, charge -3, SMILES [H]OP(=O)([O-])OP(=O)([O-])[O-]
- Dihydroneopterin phosphate (MNXM1364434; seedM:cpd03521), C9H12N5O7P, charge -2, SMILES NC1=NC(=O)C2=C(NCC(C(=O)[C@H](O)COP(=O)([O-])[O-])N2)N1
- 7,8-Dihydroneopterin 3'-triphosphate (MNXM1369356; seedM:cpd02978), C9H13N5O13P3, charge -3, SMILES NC1=NC(=O)C2=C(NCC(C(=O)[C@H](O)COP(=O)([O-])OP(=O)([O-])OP(=O)([O-])O)N2)N1

The same reaction in each source database:
- ModelSEED rxn30694 (H2NEOPTERINP3PYROPHOSPHOHYDRO-RXN; reac_409): 7,8-Dihydroneopterin 3'-triphosphate = PPi + Dihydroneopterin phosphate
